Possible Homo sapiens genes, matched automatically to the figure's text: CDK2, AKT1, AKT2, AKT3

Caption: Model for the dual role of the Akt/CDK2 pathway in cell cycle progression and cell death. In the presence of survival signal, PI3K activates Akt and the transiently activated Akt translocates to the nucleus only during late S and G2 phases and shuttles back to the cytoplasm. The transient nuclear Akt phosphorylates CDK2 in the nucleus at late S and G2 phases and leads to the temporary CDK2 relocation to the cytoplasm. When Akt is shuttled back to the cytoplasm, CDK2 rapidly translocates to the nucleus and helps in the cell cycle progression. But in the presence of selected apoptotic signals, PI3K constitutively activates Akt and leads to the constitutive nuclear Akt accumulation, where it phosphorylates CDK2. The constitutively phosphorylated CDK2 is sequestered in the cytoplasm and directed to the different cytoplasmic substrates, which ultimately leads to cell death.
Paper: Akt-mediated phosphorylation of CDK2 regulates its dual role in cell cycle progression and apoptosis. Subbareddy Maddika, et al. J Cell Sci. ;121(Pt 7):979-988. PMC2954964, F6
Pathway figure: Model for the dual role of the Akt/CDK2 pathway in cell cycle progression and cell death
